MNXR177799: cis,cis-delta15,33-3-oxo-C52:2-[acyl-carrier protein] synthase

Reaction: a cis,cis-delta13,31-C50:2-[acp] + Malonyl-acyl-carrierprotein- = a cis,cis-delta15,33-3-oxo-C52:2-[acp] + CO2 + Holo-ACP-Synthases
Not balanced or not checked.
EC numbers: 2.3.1.179 (beta-ketoacyl-[acyl-carrier-protein] synthase II)

The same reaction in each source database:
- ModelSEED rxn26551 (cis,cis-delta15,33-3-oxo-C52:2-[acyl-carrier protein] synthase; RXN1G-1212.c): Malonyl-acyl-carrierprotein- + a cis,cis-delta13,31-C50:2-[acp] = CO2 + Holo-ACP-Synthases + a cis,cis-delta15,33-3-oxo-C52:2-[acp]
